MNXR119542: 3-benzyl-3,6-dihydroxy-6-(hydroxymethyl)-diketopiperazine glutathione S-transferase

Reaction: 3-benzyl-3,6 -bis(glutathione)- 6-(hydroxymethyl)-diketopiperazine (MNXM147771) + 2 H2O (WATER) = 3-benzyl-3,6-dihydroxy-6-(hydroxymethyl)-diketopiperazine (MNXM147774) + 2 glutathione (MNXM490899)
Mass and charge balanced.
Compounds:
- 3-benzyl-3,6 -bis(glutathione)- 6-(hydroxymethyl)-diketopiperazine (MNXM147771; metacycM:CPD-17046), C32H42N8O15S2, charge -2, SMILES [NH3+][C@@H](CCC(=O)N[C@@H](CS[C@@]1(CO)NC(=O)[C@@](CC2=CC=CC=C2)(SC[C@H](NC(=O)CC[C@H]([NH3+])C(=O)[O-])C(=O)NCC(=O)[O-])NC1=O)C(=O)NCC(=O)[O-])C(=O)[O-]
- H2O (WATER; mnx:WATER), H2O, charge 0, SMILES [H]O[H]
- 3-benzyl-3,6-dihydroxy-6-(hydroxymethyl)-diketopiperazine (MNXM147774; metacycM:CPD-17045), C12H14N2O5, charge 0, SMILES O=C1N[C@@](O)(CC2=CC=CC=C2)C(=O)N[C@@]1(O)CO
- glutathione (MNXM490899; chebi:57925), C10H16N3O6S, charge -1, SMILES [NH3+][C@@H](CCC(=O)N[C@@H](CS)C(=O)NCC(=O)[O-])C(=O)[O-]
EC numbers: 2.5.1.18 (glutathione transferase)

The same reaction in each source database:
- MetaCyc RXN-15680 (3-benzyl-3,6-dihydroxy-6-(hydroxymethyl)-diketopiperazine glutathione S-transferase): 3-benzyl-3,6-dihydroxy-6-(hydroxymethyl)-diketopiperazine + 2 glutathione => 3-benzyl-3,6 -bis(glutathione)- 6-(hydroxymethyl)-diketopiperazine + 2 H2O
- ModelSEED rxn46149 (3-benzyl-3,6-dihydroxy-6-(hydroxymethyl)-diketopiperazine glutathione S-transferase): 2 GSH + 3-benzyl-3,6-dihydroxy-6-(hydroxymethyl)-DKP = 2 H2O + 3-benzyl-3,6 -bis(glutathione)- 6-(hydroxymethyl)-DKP
